# Trimipramine (USAN/INN)
KEGG drug D00394

## Properties
* Formula: C20H26N2
* Exact mass: 294.2096
* Mol weight: 294.43

## Efficacy
* Antidepressant, Serotonin-noradrenaline reuptake inhibitor (SNRI)

## Targets
* SLC6A2 (NAT1)
* SLC6A4 (HTT)

## Pathways of the targets
* Synaptic vesicle cycle (hsa04721)
* Serotonergic synapse (hsa04726)

## Class
* Neuropsychiatric agent
* DG01730  Non-selective monoamine reuptake inhibitor
* DG01728  Tricyclic antidepressant

## Classification
* Anatomical Therapeutic Chemical (ATC) classification > N NERVOUS SYSTEM > N06 PSYCHOANALEPTICS > N06A ANTIDEPRESSANTS > N06AA Non-selective monoamine reuptake inhibitors > N06AA06 Trimipramine
* Drug groups > Neuropsychiatric agent > DG01730  Non-selective monoamine reuptake inhibitor > DG00931  Trimipramine
* Drug groups > Neuropsychiatric agent > DG01728  Tricyclic antidepressant > DG00931  Trimipramine
* Target-based classification of drugs > Transporters > Solute carrier family > SLC6 > SLC6A2 (NAT1)
* Target-based classification of drugs > Transporters > Solute carrier family > SLC6 > SLC6A4 (HTT)

## Comment
* ATC code: N06AA06
* Chemical structure group: DG00931
* Product (DG00931): D02408<JP/US>

## Cross-references
* CAS: 739-71-9
* PubChem: 7847460
* ChEBI: 9738
* LigandBox: D00394
* J-GLOBAL: J6.960D
